GenMAPP pathway showing changes in expression of the transcription factor PPARA and fatty-acid degrading enzymes upon fasting
Fasting induces a biphasic adaptive metabolic response in murine small intestine. Milka Sokolović, et al. BMC Genomics. 2007;8:361-361. PMC2148066, F6

GenMAPP pathway showing changes in expression of the transcription factor PPARα and fatty-acid degrading enzymes upon fasting. The upregulation of Pparα correlates with the upregulation of fatty acid β-oxidation involved Acadvl and Hadha at 12 h of fasting, while the prolonged fasting provokes downregulation of 6 genes involved in this process and return to control values of Pparα expression (regulation of PPARα target genes involved in other processes is shown in the additional file , supplementary table 3). Warm colors (from yellow to red) represent down-regulation, while cold (light blue to dark green) indicate an induction (with exact fold-change shown aside the boxes). Gray indicates no significant change. Genes not coupled to reporters on the array are shown in white. Genes represented by more than one sequence on the array are shown in a dash-lined box with the level of change depicted by a colored line surrounding the field.

Text mining of the figure suggests these Homo sapiens genes: LPL, PPARA, GPD2, CRAT, CPT1A, CPT2, ACADSB, ACADS, ACADM, ACADL, ACAA1, ACADVL, PECR, HADHA, HADHB, EHHADH, ECHS1
